# GTPase NRas (gene NRAS, UniProt P01111, HMDBP08527, locus 1p13.2); also called Transforming protein N-Ras

Organism: Homo sapiens
EC: 3.6.5.2
Location: Cell membrane; Lipid-anchor; Lipid-anchor; Golgi apparatus membrane; Cytoplasmic side
General function: Involved in GTP binding
Specific function: Ras proteins bind GDP/GTP and possess intrinsic GTPase activity
Domains: Ras (PF00071)

## Associated metabolites
Guanosine triphosphate

## Pathways
Fc Epsilon Receptor I Signaling in Mast Cells (SMP00358)

## Gene Ontology
Component: intracellular; cell part; membrane
Function: hydrolase activity, acting on acid anhydrides, in phosphorus-containing anhydrides; gtpase activity; gtp binding; guanyl ribonucleotide binding; guanyl nucleotide binding; nucleoside-triphosphatase activity; purine nucleotide binding; pyrophosphatase activity; hydrolase activity, acting on acid anhydrides; binding; nucleotide binding; hydrolase activity; catalytic activity
Process: small gtpase mediated signal transduction; intracellular signal transduction; biological regulation; regulation of biological process; regulation of cellular process; signal transduction

## References
PMID 15489334, PMID 19690332, PMID 2661017, PMID 16000296, PMID 15705808, PMID 6616621, PMID 2991860, PMID 6086315, PMID 6587382, PMID 2998510, PMID 1970154, PMID 3856237, PMID 3295562, PMID 3276402, PMID 3102434, PMID 17517660, PMID 19966803